Regulon: Rex regulon
Organism: Lactobacillus salivarius subsp. salivarius UCC118
Source: RegPrecise 3
Regulator type: Transcription factor
Regulation mode: repressor
Size: 3 genes in 3 operons
Method: comparative genomics reconstruction; positions are relative to the first gene's start codon
Biological process: Energy metabolism
Effector: NADH
Regulator family: Rex
Regulator locus tag: LSL_1214
Regulog: Rex - Lactobacillaceae

Regulated operons:
- rex. Site: ATGTTAAATATTTCACGA at -33 (score 5). Genes: rex (LSL_1214): Redox-sensitive transcriptional regulator Rex.
- adhB2. Site: TTGAGAAAGAATTCACAA at -64 (score 5.1). Genes: adhB2 (LSL_1748): Alcohol dehydrogenase (EC 1.1.1.1), Zn-dependent.
- adhE. Site: TTGTGAATTAATTCACGA at -99 (score 5.4). Genes: adhE (LSL_1901): Alcohol dehydrogenase (EC 1.1.1.1), Fe-dependent; Acetaldehyde dehydrogenase (EC 1.2.1.10).
